1'-methylspiro(adamantane-2,3'-pyrrolidine)maleate
Homo sapiens, Comparative Toxicogenomics Database, MeSH C003498

Effects on cell and tissue processes:
- 1'-methylspiro(adamantane-2,3'-pyrrolidine)maleate results in decreased viral life cycle, in Lung, Epithelial Cells, Cell Line (PMID 4364762)
- 1'-methylspiro(adamantane-2,3'-pyrrolidine)maleate results in decreased viral life cycle (PMID 4364762)
